# C15orf39
Organism: Homo sapiens
Identifier: Q6ZRI6
Protein name: PRMT2-interacting protein

Regulation collected from pathway and interaction resources:
1. Binding partners, no direction known: RPLP1 [HPRD, SPIKE; PMID 16169070]

Intercellular roles and location: intracellular